LRP4 (low density lipoprotein receptor-related protein 4)
Signalling relations curated in SPIKE. Organism: Homo sapiens.

Interacts with: WHRN (Y2H) [PMID 12421765, 17145710]